A KEGG ortholog group

Functional classification:
- KEGG Orthology (KO) > Brite Hierarchies > Protein families: signaling and cellular processes > Cell adhesion molecules
- Cell adhesion molecules > Immunoglobulin superfamily > Other

The ortholog described above: transmembrane protein 25
KEGG ortholog K22652
Symbol: TMEM25

Genes in model organisms:
- Homo sapiens (human): TMEM25
- Mus musculus (house mouse): Tmem25
- Rattus norvegicus (rat): Tmem25
- Danio rerio (zebrafish): tmem25

References:
- Katoh M and Katoh M. Identification and characterization of human TMEM25 and mouse Tmem25 genes in silico. Oncol Rep 12:429-33 (2004) doi:10.3892/or.12.2.429
